Complex: FKBP1A-TGFBR1 complex
Species: Homo sapiens
Database: CORUM
Description: FKBP1A does not inhibit TbetaR-I (TGF-beta receptor type-1; TGFBR1) association with TbetaR-II, but inhibits TbetaR-I phosphorylation by TbetaR-II. Rapamycin, which blocks FKBP12 binding to TbetaR-I, reverses the inhibitory effect of FKBP12 on TbetaR-I phosphorylation. It is assumed that FKBP1A acts as safeguard against leaky signaling resulting from the innate tendency of TbetaR-I and TbetaR-II to interact with each other (PMID: 9233797).
Functions: transforming growth factor beta receptor activity, type I
Drugs: Using co-immunoprecipitation experiments, it was shown that sirolimus (rapamycin) and tacrolimus (FK-506) inhibit the formation of the FKBP1A-TGFBR1 complex (PMID: 8702959).
Cell line: HEK293 cells
Purification: coimmunoprecipitation
Reference: PMID 8702959

Subunits (2):
- FKBP1A (FKBP prolyl isomerase 1A): Peptidyl-prolyl cis-trans isomerase FKBP1A
- TGFBR1 (transforming growth factor beta receptor 1): TGF-beta receptor type-1
